Pathway figure: Regulatory pathways of ERBB2+ GC
Paper: Cross-Database Analysis Reveals Sensitive Biomarkers for Combined Therapy for ERBB2+ Gastric Cancer. Zhen Xiang, et al. Front Pharmacol. 2018;9:861. PMC6085474, F7
Candidate Homo sapiens genes, from OCR of the figure and alias matching: NRG2, MYC, ERBB2, RARA
Candidate Mus musculus genes, from OCR of the figure and alias matching: Nrg2, Myc, Erbb2, Rara

Caption: The crucial molecules and regulatory pathways of ERBB2+ GC. The main regulatory pathway is NRG2-ERBB2-MYC, which is cross-interfaced with RARA-MYC pathway. For ERBB2+ GC, beyond ERBB2 itself, RARA and NRG2 are potential drug sensitive biomarkers too for predicting response to ERBB2-targeted therapy. Combination of NRG2 antagonist or RARA agonist with ERBB2-targeted drug may be effective regimens for ERBB2+ GC.
